Curated chemical-gene interactions, Comparative Toxicogenomics Database
Organism: organism not stated

Effects on cell and tissue processes:
- [2,2'-azobis(2-amidinopropane) results in increased lipoprotein oxidation] which results in increased abundance of the compound (PMID 9568736)
- [Copper Sulfate results in increased lipoprotein oxidation] which results in increased abundance of the compound (PMID 9568736)
- glabridin inhibits the reaction [[2,2'-azobis(2-amidinopropane) results in increased lipoprotein oxidation] which results in increased abundance of the compound] (PMID 9568736)
- glabridin inhibits the reaction [[Copper Sulfate results in increased lipoprotein oxidation] which results in increased abundance of the compound] (PMID 9568736)

Compound: 5,6-epoxycholesterol (MeSH C119784)
